Organism: Homo sapiens
Source: HPA subcellular, additional location

Members (10):
1. AKAP9, AUH, C3orf49, CHPF, ERC1, HK2, HSPBP1, POLR3H, RRAGD, SERINC5

Category: Centrosome;Vesicles